MNXR147387: 2-(acetamidomethylene)succinate amidohydrolase (deaminating, decarboxylating)

Reaction: CO2 + succinate semialdehyde + acetate + NH4(+) = 2-(acetamidomethylene)succinate + H(+) + 2 H2O
Mass and charge balanced.
Compounds:
- CO2 (MNXM13; chebi:16526), CO2, charge 0, SMILES O=C=O
- succinate semialdehyde (MNXM172; chebi:57706), C4H5O3, charge -1, SMILES O=CCCC(=O)[O-]
- acetate (MNXM26; chebi:30089), C2H3O2, charge -1, SMILES CC(=O)[O-]
- NH4(+) (MNXM729302; chebi:28938), H4N, charge 1, SMILES [H][N+]([H])([H])[H]
- 2-(acetamidomethylene)succinate (MNXM1520; chebi:57698), C7H7NO5, charge -2, SMILES CC(=O)N/C=C(/CC(=O)[O-])C(=O)[O-]
- H(+) (MNXM1; mnx:PROTON), H, charge 1, SMILES [H+]
- H2O (WATER; mnx:WATER), H2O, charge 0, SMILES [H]O[H]
EC numbers: 3.5.1.29 (2-(acetamidomethylene)succinate hydrolase)

The same reaction in each source database:
- KEGG R01649 (2-(acetamidomethylene)succinate amidohydrolase (deaminating, decarboxylating)): 2-(Acetamidomethylene)succinate + 2 H2O <=> Acetate + Succinate semialdehyde + Ammonia + CO2
- Rhea 10432: 2-(acetamidomethylene)succinate + 2 H2O + H(+) = succinate semialdehyde + acetate + NH4(+) + CO2
- ModelSEED rxn01205 (2-(Acetamidomethylene)succinate amidohydrolase (deaminating, decarboxylating); 2-(Acetamidomethylene)succinate amidohydrolase (deaminating,; 2-(acetamidomethylene)succinate amidohydrolase (deaminating, decarboxylating); 2-(acetamidomethylene)succinate hydrolase; R01649; alpha-(N-acetylaminomethylene)succinic acid hydrolase): 2 H2O + H+ + 2-(Acetamidomethylene)succinate = CO2 + NH3 + Acetate + 4-Oxobutanoate
